Organism: Homo sapiens
Source: UniProt family, subfamily

Members (3):
1. KIF5A, KIF5B, KIF5C

Category: Kinesin